Complex: Ksr1 complex (Ksr1, Mek, 14-3-3), unstimulated
Species: Mus musculus
Database: CORUM
Description: The amount of 14-3-3 bound to WT KSR1 did not change in response to EGF treatment, consistent with previous findings that the interaction with both Ser-297 and Ser-392 must be disrupted to reduce 14-3-3 dimer binding to KSR1.Even though MAPK was not observed in KSR1 immunoprecipitates from untreated cells, low levels of MAPK were detected in S392A and S297A/S392A mutant samples. The constitutive interaction between KSR1 and MEK is not affected by mutation of the serine sites. Since the authors did not specify Mek, we used isoform Mek1.
Functions: protein phosphorylation; MAPK cascade; cytoplasm; regulation of Ras protein signal transduction
Cell line: Cos cells
Purification: anti tag coimmunoprecipitation
Reference: PMID 11741534

Subunits (3):
- Map2k1 (mitogen-activated protein kinase kinase 1): Dual specificity mitogen-activated protein kinase kinase 1
- Ksr1 (kinase suppressor of ras 1): Kinase suppressor of Ras 1
- Ywhaz (tyrosine 3-monooxygenase/tryptophan 5-monooxygenase activation protein, zeta polypeptide): 14-3-3 protein zeta/delta
